OGT (O-linked N-acetylglucosamine (GlcNAc) transferase (UDP-N-acetylglucosamine:polypeptide-N-acetylglucosaminyl transferase))
Signalling relations curated in SPIKE. Organism: Homo sapiens.

- Interacts with: FOXO4 (IP) [PMID 19932102]; HCFC1 (Y2H) [PMID 17145710]; CDK2 (Y2H) [PMID 17145710, 17353931]; NUP62CL (Y2H) [PMID 17145710]; NFATC1 (IP) [PMID 17882263]; FIBP (Y2H) [PMID 17145710, 17353931]; WRAP73 (Y2H) [PMID 17145710, 17353931]; CD40 (Y2H) [PMID 17145710]; PPIB (IP) [PMID 16713569]; RELA (IP) [PMID 17882263]